Relations of Homo sapiens FBXO45 in Comparative Toxicogenomics Database, through Pathway Commons
Gene-to-gene relations here were derived automatically, often by joining two papers through a shared chemical. They need not mean that one gene acts on the other.

FBXO45 has its expression controlled by TP53 [PMID 19946333].
FBXO45 is affected by 17beta-estradiol [PMID 31614463]; 2,2',4,4'-Tetrabromodiphenyl ether [PMID 19095052]; Arsenic [PMID 21291286]; Delta(9)-tetrahydrocannabinol [PMID 16597638]; Lactic Acid [PMID 30851411]; Resveratrol [PMID 23557933]; aflatoxin B1 [PMID 22100608]; benzo[a]pyrene diol epoxide I [PMID 20018196, 20382639]; cadmium dichloride [PMID 26472689]; glycidyl methacrylate [PMID 36641056]; methylmercury chloride [PMID 28001369]; paracetamol [PMID 21420995]; sunitinib [PMID 31533062]; valproic acid [PMID 23179753, 25979313, 29154799].